Caption: Step 1: TOCA1 is represented by the structure of the CIP4 F-BAR domain, the TOCA1 HR1 domain and the CIP4 SH3 domain (PDB ID 2CT4, Miyamoto et al. unpublished), connected by flexible linkers. Cell signaling through PI(4,5)P2 pushes the equilibrium in favor of membrane-localized TOCA1 followed by dimerization via the F-BAR domain. Step 2: Cdc42·GTP (Mott and Owen, structure unpublished), activated in response to extracellular signals, binds to TOCA1. The model of the Cdc42-HR1 complex is shown. The majority of the F-BAR domain is omitted for clarity. Step 3: TOCA1 is now poised to activate N-WASP. Autoinhibited N-WASP shows the structure of the GBD with the cofilin homology region, with the WH1 (box) and VCA (oval) connected to the GBD via flexible linkers. The WH1 domain would be bound to WIP but WIP is omitted for clarity. Binding of the TOCA1 SH3 domain to the polyproline region (PP) of N-WASP positions N-WASP for Cdc42 and PI(4,5)P2 binding, allowing initial interactions of the basic region (blue crosses) and core CRIB (red, unstructured) with Cdc42. Step 4: The initial interactions between N-WASP and Cdc42 rapidly push the equilibrium in favor of the fully unfolded, high affinity conformation such that the C-terminal region of the GBD can now bind, displacing the TOCA1 HR1 domain (step 5). The Cdc42-GBD complex is represented by the Cdc42-WASP GBD structure. The VCA domains of the clustered N-WASP molecules are now free for robust activation of actin polymerization via the Arp2/3 complex.
Paper: Cdc42 in actin dynamics: An ordered pathway governed by complex equilibria and directional effector handover. Joanna R. Watson, et al. Small GTPases. 2017;8(4):237-244. PMC5680673, F2
Pathway figure: Step 1: TOCA1 is represented by the structure of the CIP4 F-BAR domain, the TOCA1 HR1 domain and the CIP4 SH3 domain (PDB ID 2CT4, Miyamoto et al
